MNXR204949: reaction in the MetaNetX namespace

Reaction: galanthamine (MNXM11626) [side 1] = galanthamine (MNXM11626) [side 2]
Mass and charge balanced. Transport between compartments.
Compounds:
- galanthamine (MNXM11626; chebi:42944), C17H21NO3, charge 0, SMILES COC1=CC=C2CN(C)CC[C@@]34C=C[C@H](O)C[C@@H]3OC1=C24

The same reaction in each source database:
- VMH GLTMNte: Galantamine [cytosol] => Galantamine [extracellular]
- VMH GLTMNtepp: Galantamine [cytosol] => Galantamine [periplasm]
- VMH GLTMNtex: Galantamine [extracellular] => Galantamine [periplasm]
